XMP biosynthesis via salvage pathway in Listeria monocytogenes serovar 1/2a (strain ATCC BAA-679 / EGD-e)

Class: Purine metabolism

Sub-pathway: XMP from xanthine
Step 1 of 1: Xanthine phosphoribosyltransferase, gene xpt (lmo1885), UniProt Q8Y617, EC 2.4.2.22
  XMP + diphosphate = xanthine + 5-phospho-alpha-D-ribose 1-diphosphate [RHEA:10800]
  Location: Cytoplasm
  Function: Converts the preformed base xanthine, a product of nucleic acid breakdown, to xanthosine 5'-monophosphate (XMP), so it can be reused for RNA or DNA synthesis.
  Evidence for the pathway: by sequence model
